A drug group

Class:
* Blood modifier agent
* DG02016  Hemostatics
* DG02014  Blood coagulation accelerant
* DG01603  Vitamin K

The drug group described above: Menadiol
KEGG drug group DG01602

Members:
* D08175  Menadiol (BAN)
* D04908  Menadiol sodium diphosphate (USP)
* D08176  Menadiol sodium sulfate (INN)
